Reaction: L-Dihydroorotate + Reduced DHOD <-> Reduced DHOD-L-dihydroorotate complex (SABIO-RK)

Escherichia coli: dihydroorotate dehydrogenase (quinone) (EC 1.3.5.2), pyrD (P0A7E1). Source: Insight into the chemistry of flavin reduction and oxidation in Escherichia coli dihydroorotate dehydrogenase obtained by rapid reaction studies (PMID 11284694).
  L-Dihydroorotate + Reduced DHOD => Reduced DHOD-L-dihydroorotate complex; cofactor Riboflavin-5-phosphate